MNXR202732: reaction in the MetaNetX namespace

Reaction: a 1-O-alkyl-2-acyl-sn-glycero-3-phosphocholine + a 1,2-diacylglycerol = a 1-O-alkyl-sn-glycero-3-phosphocholine + a triacylglycerol
Not balanced or not checked.
Compounds:
- a 1-O-alkyl-2-acyl-sn-glycero-3-phosphocholine (MNXM1105953; chebi:36702), C9H18NO7P*2, charge 0, SMILES [*]OC[C@H](COP(=O)([O-])OCC[N+](C)(C)C)OC([*])=O
- a 1,2-diacylglycerol (MNXM738568; chebi:49172), C5H6O5*2, charge 0, SMILES [*]C(=O)OCC(CO)OC([*])=O
- a 1-O-alkyl-sn-glycero-3-phosphocholine (MNXM727572; chebi:30909), C8H19NO6P*, charge 0, SMILES [*]OC[C@@H](O)COP(=O)([O-])OCC[N+](C)(C)C
- a triacylglycerol (MNXM732992; chebi:17855), C6H5O6*3, charge 0, SMILES [*]C(=O)OCC(COC([*])=O)OC([*])=O

The same reaction in each source database:
- Rhea 77759: a 1-O-alkyl-2-acyl-sn-glycero-3-phosphocholine + a 1,2-diacylglycerol = a 1-O-alkyl-sn-glycero-3-phosphocholine + a triacylglycerol
